Candidate Homo sapiens genes, from OCR of the figure and alias matching: TNF, MCL1, ATG12, SRC, ATG7, ENDOG

Caption: A–C | Inhibition of apoptosis and anoikis by autophagy. A | Distinct types of proteins, lipids and metabolites may induce mitochondrial damage. Once established, mitochondrial outer membrane permeabilization (MOMP) leads to the release of catabolic hydrolases (apoptosis-inducing factor (AIF) or endonuclease G (EndoG)) and caspase activators (such as cytochrome c and SMAC (second mitochondria-derived activator of caspase)) into the cytoplasm. These changes usually mark the ‘point-of-no-return’ of intrinsic apoptosis. The selective autophagy of damaged mitochondria (mitophagy) delays intrinsic apoptosis by limiting the release of pro-apoptotic factors. B | The extrinsic pathway of apoptosis is triggered by the binding of trimeric ligands to so-called death receptors, which include CD95, the tumour necrosis factor receptor 1 (TNFR1, depicted in the figure) and the TRAIL (TNF-related apoptosis-inducing ligand) receptors. One key event in this pathway is the activation of caspase 8. Selective clearance of active caspase 8 by autophagy may delay the onset of extrinsic apoptosis after death receptor stimulation. As caspase 8-induced apoptosis often relies on the cleavage and activation of the BH3-only protein BID (BH3-interacting domain death agonist), which is a potent MOMP inducer, mitophagy may also inhibit lethal signalling via death receptors. C | The selective clearance of the SRC protein by autophagy, which is overactivated in response to disrupted focal adhesion kinase (FAK) signalling, delays the onset of anoikis, which is induced by cell detachment from the extracellular matrix. D, E | Role of autophagy proteins in cell death. Although it generally constitutes a cytoprotective process, autophagosomes or ATG proteins may participate in lethal signalling in some specific circumstances. Da | Autophagosomes may act as platforms for caspase 8 activation, although the precise mechanism (or mechanisms) underlying this event remain poorly understood (indicated by the question mark). Db | In Drosophila melanogaster, the selective autophagy of anti-apoptotic proteins, such as Bruce (BIR-containing ubiquitin-conjugating enzyme; an orthologue of the mammalian inhibitor of apoptosis proteins (IAPs)), contributes to the induction of apoptosis. Dc | Autophagosome accumulation, due to the saturation of the degradative capacity of lysosomes, may facilitate PTP opening and thus lethal MOMP by hitherto unknown mechanisms (indicated by the question mark). Ea | Certain pro-apoptotic stimuli, such as C6 ceramide or tunicamycin, induce the interaction of ATG12 with anti-apoptotic BCL-2 or MCL1 (myeloid cell leukaemia sequence 1) proteins, thereby inhibiting their function and increasing apoptosis. Eb | ATG7 facilitates lysosomal membrane permeabilization, one of the entry points of the apoptotic pathway, after lysosomal photodamage. DISC, death-inducing signalling complex; PTP, permeability transition pore.
Paper: Self-consumption: the interplay of autophagy and apoptosis. Guillermo Mariño, et al. Nat Rev Mol Cell Biol. ;15(2):81-94. PMC3970201, F2
Pathway figure: Self-consumption: the interplay of autophagy and apoptosis
